4'-methoxy licoflavanone
Homo sapiens, Comparative Toxicogenomics Database, MeSH C584368

4'-methoxy licoflavanone results in decreased expression of protein:
- BCL2, BID, CHUK, RELA (PMID 23850732)

4'-methoxy licoflavanone results in increased cleavage of protein:
- CASP3, CASP9, PARP1 (PMID 23850732)

4'-methoxy licoflavanone affects the localization of protein:
- BAX, CYCS (PMID 23850732)

4'-methoxy licoflavanone results in increased expression of protein:
- FAS (PMID 23850732)

Interactions in context:
- [4'-methoxy licoflavanone results in increased expression of FAS protein] which results in increased cleavage of CASP3 protein (PMID 23850732)
- [4'-methoxy licoflavanone results in increased expression of FAS protein] which results in increased cleavage of CASP9 protein (PMID 23850732)
- 4'-methoxy licoflavanone results in decreased phosphorylation of and results in decreased activity of STAT3 protein (PMID 23850732)
- 4'-methoxy licoflavanone results in decreased phosphorylation of and results in decreased activity of STAT5A protein (PMID 23850732)
- 4'-methoxy licoflavanone results in decreased phosphorylation of and results in decreased activity of STAT6 protein (PMID 23850732)
